Curated chemical-gene interactions, Comparative Toxicogenomics Database
Organism: Mus musculus

Effects on cell and tissue processes:
- the compound inhibits the reaction [[oxyhyponitrite results in increased abundance of nitroxyl] which results in increased positive regulation of necrotic cell death], in Thymocytes (PMID 11744336)

Compound: potassium ferricyanide (MeSH C028033)
